Candidate Homo sapiens genes, from OCR of the figure and alias matching: ARPP19, CDK1, APC

Caption: CSF arrest is the result of a tight balance between PP2A-B55 and PP2A-B56. Emi2 binds and inhibits the APC, the ubiquitin ligase of cyclin B. The inhibitory activity of Emi2 depends on the multiple phosphorylations of this protein by different kinases such as Plx1, cyclin B/Cdk1, CK1, and Rsk. Cyclin B-Cdk1, Plx1, and CK1 prevent Emi2 from binding the APC, whereas phosphorylation of Emi2 by Rsk stimulates the APC-inhibitory activity of this protein by recruiting PP2A-B56, the phosphatase responsible for the dephosphorylation of the cyclin B-Cdk1, Plx1, and Ck1 sites. In this way Rsk maintains cyclin B-Cdk1 activity and prevents reactivation of PP2A-B55, the phosphatase involved in substrate dephosphorylation at meiotic and mitotic exit. Dotted lines represent inactive pathways during CSF arrest. ZBR = zinc-binding region.
Paper: Deciphering the New Role of the Greatwall/PP2A Pathway in Cell Cycle Control. Thierry Lorca, et al. Genes Cancer. 2012 Nov;3(11-12):712-720. PMC3636756, Figure 3
Pathway figure: CSF arrest is the result of a tight balance between PP2A-B55 and PP2A-B56
